Organism: Arabidopsis thaliana

Reactions catalysed:
Uridine 5'-monophosphate + Adenosine triphosphate <=> Uridine 5'-diphosphate + Adenosine diphosphate

Enzyme or complex: Uridylate kinase (Amino acid kinase family protein, At3g18680, UniProt A0A1I9LRT3)